Compound: Polhovolide
KEGG compound C09532

[Properties]
Formula: C23H32O8
Exact mass: 436.2097
Mol weight: 436.4954

[Classification]
Phytochemical compounds > Terpenoids > Sesquiterpenoids (C15) > Guaianolide

[Cross-references]
CAS: 68799-88-2
PubChem: 11723
ChEBI: 8284
KNApSAcK: C00003353
3DMET: B03054
NIKKAJI: J19.593F
